Nkx2-2 (MGI:MGI:97347)
GO-CAM causal activity model. Organism: Mus musculus.

Annotated activities:
- Nkx2-2 has DNA-binding transcription factor activity; input Pdx1 [direct assay: PMID 14701942]
- Nkx2-2 has DNA-binding transcription factor activity [direct assay: PMID 14573534]
- Nkx2-2 acts causally upstream of or within cell development (occurs in oligodendrocyte; occurs in spinal cord) [mutant phenotype: PMID 11526078]
- Nkx2-2 acts causally upstream of or within spinal cord oligodendrocyte cell differentiation (occurs in spinal cord; results in acquisition of features of oligodendrocyte) [mutant phenotype: PMID 11526078]
- Nkx2-2 acts causally upstream of or within oligodendrocyte development (occurs in midbrain; results in development of oligodendrocyte) [mutant phenotype: PMID 11526078]
- Nkx2-2 acts causally upstream of or within positive regulation of transcription by RNA polymerase II [direct assay: PMID 11526078]
- Nkx2-2 acts causally upstream of or within ventral spinal cord interneuron fate determination (occurs in future spinal cord; results in determination of interneuron) [mutant phenotype: PMID 10217145]
- Nkx2-2 acts causally upstream of or within spinal cord oligodendrocyte cell fate specification (occurs in spinal cord) [direct assay: PMID 18287202]
- Nkx2-2 acts causally upstream of or within regulation of DNA-templated transcription [direct assay: PMID 14573534]
- Nkx2-2 acts causally upstream of or within cell differentiation (occurs in duodenum; results in acquisition of features of neuroendocrine cell) [mutant phenotype: PMID 18987169]
- Nkx2-2 acts causally upstream of or within endocrine pancreas development [mutant phenotype: PMID 9584121]
- Nkx2-2 acts causally upstream of or within pancreatic A cell fate commitment (occurs in pancreas; results in commitment to type B pancreatic cell) [mutant phenotype: PMID 17202186]
- Nkx2-2 acts causally upstream of or within positive regulation of neuron differentiation [direct assay, mutant phenotype: PMID 10217145, PMID 10830170]
- Nkx2-2 acts causally upstream of or within pancreatic A cell fate commitment (occurs in pancreas; results in commitment to pancreatic A cell) [genetic interaction: PMID 17988662]
- Nkx2-2 acts causally upstream of or within positive regulation of transcription by RNA polymerase II (input Pdx1) [direct assay: PMID 14701942]
- Nkx2-2 acts causally upstream of or within positive regulation of transcription by RNA polymerase II (input Plp1) [direct assay: PMID 11526078]
- Nkx2-2 acts causally upstream of or within nervous system development [direct assay: PMID 14573534]
- Nkx2-2 acts causally upstream of or within cell development (occurs in oligodendrocyte; occurs in forebrain) [mutant phenotype: PMID 11526078]
- Nkx2-2 acts causally upstream of or within cell development (occurs in midbrain; occurs in oligodendrocyte) [mutant phenotype: PMID 11526078]
- Nkx2-2 acts causally upstream of or within oligodendrocyte development (occurs in corpus striatum; results in development of oligodendrocyte) [mutant phenotype: PMID 11526078]
- Nkx2-2 acts causally upstream of or within spinal cord motor neuron differentiation (occurs in future spinal cord; results in acquisition of features of motor neuron) [mutant phenotype: PMID 10217145]
- Nkx2-2 acts causally upstream of or within digestive tract development (results in development of duodenum) [mutant phenotype: PMID 18987169]
- Nkx2-2 acts causally upstream of or within oligodendrocyte development (occurs in spinal cord; results in development of oligodendrocyte) [mutant phenotype: PMID 11526078]
- Nkx2-2 acts causally upstream of or within oligodendrocyte development (occurs in cerebral cortex; results in development of oligodendrocyte) [mutant phenotype: PMID 11526078]
- Nkx2-2 acts causally upstream of or within type B pancreatic cell fate commitment (occurs in pancreas; results in commitment to type B pancreatic cell) [mutant phenotype: PMID 17202186, PMID 17988662]
- Nkx2-2 acts causally upstream of or within cell differentiation [mutant phenotype: PMID 14970313]
- Nkx2-2 acts causally upstream of or within astrocyte differentiation (occurs in spinal cord ventricular layer; results in acquisition of features of astrocyte) [mutant phenotype: PMID 19258013]
- Nkx2-2 acts causally upstream of or within negative regulation of neuron differentiation [direct assay: PMID 10830170]
- Nkx2-2 acts causally upstream of or within neuron fate specification (occurs in midbrain) [mutant phenotype: PMID 19592574]
- Nkx2-2 acts causally upstream of or within positive regulation of oligodendrocyte differentiation [genetic interaction: PMID 11566099]
- Nkx2-2 acts causally upstream of or within oligodendrocyte development (occurs in corpus callosum; results in development of oligodendrocyte) [mutant phenotype: PMID 11526078]
- Nkx2-2 acts causally upstream of or within neuron fate specification (occurs in midbrain; results in specification of serotonergic neuron) [genetic interaction: PMID 16339193]
- Nkx2-2 acts causally upstream of or within oligodendrocyte development (occurs in anterior commissure; results in development of oligodendrocyte) [mutant phenotype: PMID 11526078]
- Nkx2-2 acts causally upstream of or within smoothened signaling pathway (occurs in neural tube) [direct assay: PMID 18590716]
- Nkx2-2 acts causally upstream of or within type B pancreatic cell development (occurs in pancreas head islets of Langerhans; results in development of type B pancreatic cell) [direct assay: PMID 17456846]
- Nkx2-2 acts causally upstream of or within negative regulation of neuron differentiation (occurs in future spinal cord) [mutant phenotype: PMID 10217145]
- Nkx2-2 acts causally upstream of or within spinal cord oligodendrocyte cell differentiation (occurs in spinal cord) [genetic interaction: PMID 18287202]
- Nkx2-2 acts causally upstream of or within positive regulation of cell differentiation [mutant phenotype: PMID 14729487]
- Nkx2-2 acts causally upstream of or within pancreatic PP cell fate commitment (occurs in pancreas; results in commitment to PP cell) [genetic interaction: PMID 17988662]
- Nkx2-2 acts causally upstream of or within oligodendrocyte development (occurs in hindbrain venous system; results in development of oligodendrocyte) [mutant phenotype: PMID 11526078]
- Nkx2-2 acts causally upstream of or within positive regulation of gene expression [direct assay: PMID 24101522]
- Nkx2-2 has protein binding; input Olig2 [physical interaction: PMID 14573534]
- Nkx2-2 has protein binding; input Tle3 [physical interaction: PMID 17202186]
- Nkx2-2 has sequence-specific DNA binding; input Pdx1 [direct assay: PMID 14701942]
- Nkx2-2 has transcription factor binding; input Gata6 [physical interaction: PMID 16887115]
Other statements:
- Nkx2-2 (located in intracellular anatomical structure (part of pancreas)) [direct assay: PMID 15793245]
- Nkx2-2 (located in nucleus (part of future spinal cord; part of motor neuron)) [direct assay: PMID 9230312]
- Nkx2-2 (located in nucleus) [direct assay: PMID 14573534]